# yhfZY

Organism: Escherichia coli K-12 MG1655
Source: RegulonDB 14.5
Location: 3511060-3512344, reverse strand
Promoter sequences: the transcription start is the capital letter

Genes in order:
1. yhfZ (b3383): putative DNA-binding transcriptional regulator YhfZ
2. yhfY (b3382): PRD domain-containing protein YhfY

Transcription units:
- yhfZ, yhfY. Weak evidence, PMID 19969540.
